# 3-oxoadipate enol-lactonase / 4-carboxymuconolactone decarboxylase
KEGG ortholog K14727
Symbol: pcaL
EC: 3.1.1.24, 4.1.1.44

## Reactions catalysed
2-Oxo-2,3-dihydrofuran-5-acetate + H2O <=> 3-Oxoadipate (R02991)
2-Carboxy-2,5-dihydro-5-oxofuran-2-acetate <=> 2-Oxo-2,3-dihydrofuran-5-acetate + CO2 (R03470)

## Pathways
Benzoate degradation (map00362)
Metabolic pathways (map01100)
Microbial metabolism in diverse environments (map01120)
Degradation of aromatic compounds (map01220)

## Modules
Catechol ortho-cleavage, catechol => 3-oxoadipate (M00568)

## Functional classification
Enzymes > 3. Hydrolases > 3.1  Acting on ester bonds > 3.1.1  Carboxylic-ester hydrolases > 3.1.1.24  3-oxoadipate enol-lactonase
Enzymes > 4. Lyases > 4.1  Carbon-carbon lyases > 4.1.1  Carboxy-lyases > 4.1.1.44  4-carboxymuconolactone decarboxylase

## Cross-references
COG: COG0596 COG0599
GO: 0047570 0047575

## References
Hara H et al. Transcriptomic analysis reveals a bifurcated terephthalate degradation pathway in Rhodococcus sp. strain RHA1. J Bacteriol 189:1641-7 (2007) doi:10.1128/JB.01322-06
Eulberg D et al. Characterization of a protocatechuate catabolic gene cluster from Rhodococcus opacus 1CP: evidence for a merged enzyme with 4-carboxymuconolactone-decarboxylating and 3-oxoadipate enol-lactone-hydrolyzing activity. J Bacteriol 180:1072-81 (1998) PMID:9495744
